Proposed model for the position and role of AtEBP in the ethylene signaling pathway
Functional Analysis of Arabidopsis Ethylene-Responsive Element Binding Protein Conferring Resistance to Bax and Abiotic Stress-Induced Plant Cell Death. Taro Ogawa, et al. Plant Physiol. 2005 Jul;138(3):1436-1445. PMC1176415, F7

Proposed model for the position and role of AtEBP in the ethylene signaling pathway. This study suggests that AtEBP does not seem to interact with EIN3 and that AtEBP regulates the expression levels of several plant defense genes such as PDF1.2 and GST6 as indicated by white arrow.

Possible Homo sapiens genes, matched automatically to the figure's text: EBP
